Caption: GSH biosynthetic route and GSH cycle. GSH biosynthesis occurs in two different ATP-dependent steps. The first and limiting step is carried out by GCL, formed by two subunits GCLC and GCLM. In this step Glu and Cys react to form γ-glutamylcisteine (γ-GC). GS is responsible of the second step that joins Gly forming γ-glutamylcisteinyl-glycine (GSH). Aerobic respiration or other ROS sources increase H2O2 that should be metabolized, in this case by GPx generating GSSG. This GSSG can be reduced to GSH again with the help of GR, creating a redox cycle, using as a reducing agent NAPDH, from the Penthose Phosphate Pathway (PPP) or folate metabolism (FM). GSH also forms mixed disulfides with proteins through S-Gluthathionylation, protecting redox sensitive Cys residues. Furthermore, glutaredoxins (Grx) can reduce disulfide (S–S) bonds in proteins, and glutathione S transferase (GST) uses GSH to conjugate and detoxify reactive electrophilic compounds (R).
Paper: MicroRNA-mediated regulation of glutathione and methionine metabolism and its relevance for liver disease. Shelly C. Lu, et al. Free Radic Biol Med. ;100:66-72. PMC5749629, F1
Pathway figure: GSH biosynthetic route and GSH cycle
